MNXR176622: [BtrI acyl-carrier protein]--L-glutamate ligase

Reaction: ATP + L-glutamate + a BtrI [glutamyl-carrier protein] = ADP + L-Glutamyl-BtrI-Acyl-Carrier-Prtoeins + phosphate
Not balanced or not checked.
Compounds:
- ATP (MNXM3; chebi:30616), C10H12N5O13P3, charge -4, SMILES NC1=NC=NC2=C1N=CN2[C@@H]1O[C@H](COP(=O)([O-])OP(=O)([O-])OP(=O)([O-])[O-])[C@@H](O)[C@H]1O
- L-glutamate (MNXM741173; chebi:29985), C5H8NO4, charge -1, SMILES [NH3+][C@@H](CCC(=O)[O-])C(=O)[O-]
- a BtrI [glutamyl-carrier protein] (MNXM97431; metacycM:BtrI-Acyl-Carrier-Proteins), H4S*, charge 0, SMILES [H]S[*]([H])([H])[H]
- ADP (MNXM40333; chebi:456216), C10H12N5O10P2, charge -3, SMILES NC1=NC=NC2=C1N=CN2[C@@H]1O[C@H](COP(=O)([O-])OP(=O)([O-])[O-])[C@@H](O)[C@H]1O
- L-Glutamyl-BtrI-Acyl-Carrier-Prtoeins (MNXM727095; seedM:cpd27363), C5H8NO3S*, charge 0, SMILES [*]SC(=O)CC[C@H]([NH3+])C(=O)[O-]
- phosphate (MNXM9; chebi:43474), HO4P, charge -2, SMILES [H]OP(=O)([O-])[O-]
EC numbers: 6.2.1.-

The same reaction in each source database:
- ModelSEED rxn23473 ([BtrI acyl-carrier protein]--L-glutamate ligase; BtrI--L-glutamate ligase; RXN-13213.c): ATP + L-Glutamate + BtrI-Acyl-Carrier-Proteins = ADP + Phosphate + L-Glutamyl-BtrI-Acyl-Carrier-Prtoeins
